Reaction: H(+) + 19,20-epoxy-(4Z,7Z,10Z,13Z,16Z)-docosapentaenoate + H2O = 19,20-DiHDPA
Mass and charge balanced.
Compounds:
- H(+) (MNXM1; mnx:PROTON), H, charge 1, SMILES [H+]
- 19,20-epoxy-(4Z,7Z,10Z,13Z,16Z)-docosapentaenoate (MNXM33791; chebi:133931), C22H31O3, charge -1, SMILES CCC1OC1C/C=C\C/C=C\C/C=C\C/C=C\C/C=C\CCC(=O)[O-]
- H2O (WATER; mnx:WATER), H2O, charge 0, SMILES [H]O[H]
- 19,20-DiHDPA (MNXM33798; chebi:72657), C22H34O4, charge 0, SMILES CCC(O)C(O)C/C=C\C/C=C\C/C=C\C/C=C\C/C=C\CCC(=O)O

The same reaction in each source database:
- MetaCyc: 19(20)-EpDPE + H2O => 19,20-DiHDPE

Names: soluble epoxide hydrolase
EC numbers: 3.3.2.10 (soluble epoxide hydrolase)
Source identifiers: MetaCyc RXN-23500
MetaNetX MNXR200087
